adrogolide hydrochloride
Rattus norvegicus, Comparative Toxicogenomics Database, MeSH C095428

Interactions in context:
- adrogolide hydrochloride binds to and results in increased activity of DRD1 protein (PMID 15075630)
